Lipoprotein biosynthesis (signal peptide cleavage) in Streptococcus pneumoniae (strain ATCC BAA-255 / R6)

Class: Protein modification

Member: Lipoprotein signal peptidase, gene lspA (spr0829), UniProt Q8DQ64, EC 3.4.23.36
  Release of signal peptides from bacterial membrane prolipoproteins. Hydrolyzes -Xaa-Yaa-Zaa-|-(S,diacylglyceryl)Cys-, in which Xaa is hydrophobic (preferably Leu), and Yaa (Ala or Ser) and Zaa (Gly or Ala) have small, neutral side chains.
  Location: Cell membrane; Multi-pass membrane protein
  Function: This protein specifically catalyzes the removal of signal peptides from prolipoproteins.
  Evidence for the pathway: by sequence model
